EC 7.2.2.13: Na+/K+-exchanging ATPase (BRENDA) (part 3 of 12)
Reaction: ATP + H2O + Na+[side 1] + K+[side 2] = ADP + phosphate + Na+[side 2] + K+[side 1]

Substrates and products:
- K+-dependent ATPase activity in absence of Na+ at acid pH, protons can be transported by the sodium pump in place of Na+; Sus scrofa [Hara 1986]
- assay using solid-supported membrane, overview; Oryctolagus cuniculus [Gramigni 2009]
- the enzyme also catalyzes: 1. uncoupled Na+ efflux in presence of Na+/in, Mg2+ and ATP, 2. Na+-dependent ADP/ATP exchange, 3. K+-dependent enzyme phosphorylation by phosphate; Mammalia [Robinson 1979]
- ADP + phosphate + 3 Na+/out -> ATP + 3 Na+/in (in the absence of K+ and in the presence of ATP and ADP without net ATP hydrolysis; product: transphosphorylation of ATP/ADP); Rattus norvegicus [Peluffo 2004a]
- ADP + phosphate + Na+/out -> ATP + H2O + Na+/in; Rattus norvegicus, Mus musculus, Mammalia [Kim Moon 2005, Wang Xue 2005, Peluffo 2004b, Vinciguerra 2005]
- ADP + phosphate + Na+/out <=> ATP + H2O + Na+/in; Mammalia [Martin 2005]
- ATP + 3 Na+/in -> ADP + phosphate + 3 Na+/out; Rattus norvegicus, Pareledone sp., Octopus bimaculatus, Pareledone sp. GG-2011 [Peluffo 2004a, Galarza-Munoz 2011, Kristensen 2010]
- ATP + 3 Na+/in -> ADP + phosphate + 3 Na+/out (enzyme has a high- and a low-affinity ATP hydrolizing site); Macrobrachium amazonicum [Santos 2007]
- ATP + 3 Na+/in -> ADP + phosphate + 3 Na+/out (reaction obeys Michaelis-Menten kinetics); Callinectes ornatus [Garcon 2007]
- ATP + H2O + 3 Na+/in + 2 K+/out -> ADP + phosphate + 3 Na+/out + 2 K+/in; Ovis aries [Mehter 2009]
- ATP + H2O + Na+/in + K+/out -> ADP + phosphate + Na+/out + K+/in; Rattus norvegicus, Manduca sexta, Anopheles stephensi, Anopheles gambiae, Anopheles arabiensis, Zeugodacus cucumis, Bactrocera correcta, Homo sapiens, Mus musculus, Macrobrachium rosenbergii, Ovis aries, Tetronarce californica, Mammalia, shark, Electrophorus electricus, Cavia porcellus, Sus scrofa, Bos taurus, Oryctolagus cuniculus, Canis lupus familiaris, dogfish, Gallus gallus, Frog, Cheloniidae, Rhinella marina, Callinectes danae [Brodsky 1990, Emery 1995, Vasarhelyi 1998, Dobretsov 1996, Wilder 2000, Peluffo 2000, Ver 1995, Rettinger 1996, Crambert 2000, Robinson 1979, Schuurman 1981, Taniguchi 1972, Schneider 1988, Jorgensen 1988, Mayahara 1988, Skou 1988, Peter 1972, Sweadner 1989, Deguchi 1977, Hara 1986, Akera 1971, Fortes 1973, Cortas 1971, Chen 2009, Benziane 2008]
- ATP + H2O + Na+/in + K+/out -> ADP + phosphate + Na+/out + K+/in; further papers [Juel 2009, Silva 2008, Ghosh 2009, Botta 2010, Oliveira 2015]
- ATP + H2O + Na+/in + K+/out -> ADP + phosphate + Na+/out + K+/in (a continous Na+ influx exists across the plasma membrane in the presence of external Na+. When Na+ is removed from both external and internal solutions, a transient outward pump current is observed by adding K+ to the external solution, thus indicating that the transient pump current is activated by the residual intracellular Na+); Cyprinus carpio [Shimura 1998]
- ATP + H2O + Na+/in + K+/out -> ADP + phosphate + Na+/out + K+/in (enzyme does not show a distinct voltage dependency either with or without extracellular Na+. In presence of extracellular Na+ a steady Na+-K+ pump current exists even in absence of internal Na+. A steady Na+-K+ pump current is observed with 10 mM intracellular Na+); Cyprinus carpio [Zushi 1998]
- ATP + H2O + Na+/in + K+/out -> ADP + phosphate + Na+/out + K+/in (for each ATP molecule hydrolyzed three Na+ ions are transported out of and two K+ ions into the cell); Mammalia [Skou 1988]
- ATP + H2O + Na+/in + K+/out -> ADP + phosphate + Na+/out + K+/in (formation of a phosphorylated intermediate); Cavia porcellus [Post 1965]
- ATP + H2O + Na+/in + Rb+/out -> ADP + phosphate + Na+/out + Rb+/in (measurement of enzyme activity by ouabain-sensitive 86Rb+ uptake); Homo sapiens [Takada 2009]
- ATP + H2O + Na+/in + Rb+/out -> ADP + phosphate + Na+/out + Rb+/in (measurement of enzyme activity by ouabain-sensitive Rb+ uptake); Rattus norvegicus [Benziane 2009]
- ATP + H2O + Na+/in -> ADP + phosphate + Na+/out; Rattus norvegicus [Billimoria 2006]
- ATP + H2O + Na+[side 1] + Rb+[side 2] -> ADP + phosphate + Na+[side 2] + Rb+[side 1]; Sus scrofa [Monti 2018]
- ATP + H2O -> ADP + phosphate; Macrobrachium olfersii, Oryctolagus cuniculus, Rattus norvegicus, Sus scrofa [Furriel 2001, de Lima Santos 2003, Streck 2002, Cortes 2006]
- ATP + Na+/in -> ADP + phosphate + Na+/out; Callinectes sapidus [Li 2006]
- ATP + Na+/in -> ADP + phosphate + Na+/out (under saturating Mg2+, Na+, and K+ conditions, enzyme exhibits two well-defined ATP hydrolyzing sites. At the high-affinity sites, K0.5 value is 63.8 nmol per l, at the low-affinity sites, hydrolysis follows Michaelis-Menten kinetics); Clibanarius vittatus [Goncalves 2006]
- beta-(2-furyl)acryloyl phosphate + H2O -> ?; Rattus norvegicus [Brodsky 1990]
- p-nitrophenyl phosphate + H2O -> p-nitrophenol + phosphate; Macrobrachium olfersii, Oryctolagus cuniculus, Macrobrachium amazonicum [Furriel 2001, de Lima Santos 2003, Belli 2009]

Cofactors:
- ATP; Rattus norvegicus [Bruening 2009, Nguyen 2009]

Metals and ions:
- CaCl2 up to 300 microM does not affect Na+/K+-ATPase activity, but CaCl2 above 1 mM inhibits the activity; Bombyx mori [Homareda 2010]
- K+ plus NH4+ do not synergistically stimulate (Na+, K+)-ATPase activity; Xiphopenaeus kroyeri [Leone 2015]
- Ba2+ (activates); Rattus norvegicus [Benziane 2009]
- Ca2+ (activates); Rattus norvegicus [Benziane 2009]
- Cd2+ (a significant increase in enzyme activity is observed after exposure to Cd2+ in a concentration-dependent manner (about 3.5fold increase in activity at 7.5 mg/l, about 5.8fold increase in activity at 15 mg/l)); Brachionus koreanus [Kim 2016]
- Cr3+ (causes oxidative stress in fish and leads to reduced enzyme activity in the brain, mechanism, overview. The level of ATP production in brain mitochondria may be an important criteria in the CrIII induced inhibition of Na+K+ATPase activity of fish brain, reduction of Na+K+ATPase activity is partially mediated by lipid peroxidation and deficient mitochondrial electron transport chain activity. Also direct interaction of CrIII ion with the -SH group of Na+K+ATPase enzyme might play a role); Clarias batrachus [Maiti 2009]
- Cs+ (the Na,K pump is activated by the combined effect of Na+ on the cytoplasmic side and of K+ on the extracellular side of the membrane. K+ can be replaced by the following monovalent cations in the order of decreasing activation: K+, Rb+, NH4+, Cs+, Li, Na+); Mammalia [Skou 1988]
- K+; Macrobrachium olfersii, Oryctolagus cuniculus, Macrobrachium amazonicum [Furriel 2001, de Lima Santos 2003, Belli 2009]
- K+ (K+ and NH4+ (1-20 mM each) synergistically stimulate enzyme activity (about 25%)); Macrobrachium rosenbergii [Franca 2013]
- K+ (K+ plus NH4+ synergistically stimulate the enzyme activity about 1.7fold); Clibanarius vittatus [Antunes 2017]
- K+ (activates); Monopterus albus [Chen 2013]
- K+ (activation mechanism in simultaneous presence of Na+ and K+); Homo sapiens [Peter 1972]
- K+ (completely abolishes oubain binding to alpha1-beta1 isoenzymes. Residual oubain binding is still observed at high K+ concentrations for alpha2-beta1 and alpha3-beta1 complexes); Homo sapiens [Crambert 2000]
- K+ (half-activated by 2.0 mM); Mus musculus [Dobretsov 1996]
- K+ (stimulates activity); Xiphopenaeus kroyeri [Leone 2015]
- K+ (stimulation, following a single saturation curve. Synergistic effects of K+ and NH4+); Callinectes ornatus [Garcon 2007]
- K+ (stimulation, following a single saturation curve. Synergistic effects of K+ and NH4+. Km value 1.5 mM); Clibanarius vittatus [Goncalves 2006]
- K+ (stimulation, synergistic effect of NH4+ and K+. Enzyme exhibits a single K+ binding site, NH4+ binding to a second, exlcusive site); Macrobrachium amazonicum [Santos 2007]
- K+ (the KCl concentration giving the half-maximal activity i 1.2 mM. The Na+:K+ ratios giving the maximal activity are 1:3 to 3:1); Bombyx mori [Homareda 2010]
- K+ (the Na,K pump is activated by the combined effect of Na+ on the cytoplasmic side and of K+ on the extracellular side of the membrane. K+ can be replaced by the following monovalent cations in the order of decreasing activation: Rb+, NH4+, Cs+, Li, Na+); Mammalia [Skou 1988]
- Li+ (the Na,K pump is activated by the combined effect of Na+ on the cytoplasmic side and of K+ on the extracellular side of the membrane. K+ can be replaced by the following monovalent cations in the order of decreasing activation: K+, Rb+, NH4+, Cs+, Li, Na+); Mammalia [Skou 1988]
- Mg2+; Ovis aries, Macrobrachium olfersii, Oryctolagus cuniculus, Rattus norvegicus, Macrobrachium amazonicum [Su 2004, Furriel 2001, de Lima Santos 2003, Peluffo 2004a, Belli 2009, Bruening 2009]
- Mg2+ (3 mM used in assay conditions); Rattus norvegicus [Ramalho 2018]
- Mg2+ (maximal activity at 5 mM Mg2+); Sparus aurata [Almansa 2001]
- Mg2+ (required); Mammalia, Sus scrofa, Rattus norvegicus, Homo sapiens, Oryctolagus cuniculus, Squalus acanthias, Bos taurus [Robinson 1979, Chen 2010, Benziane 2009, Ochiai 2009, Takada 2009, Gramigni 2009, Zhang 2010, Liu 2009, Potter 2009, Piacente 2009, Nguyen 2009, Botta 2010, Ogawa 2009, Gregersen 2016]
- Mg2+ (required in form of Mg-ATP); Macrobrachium amazonicum [Fabri 2019]
- Mg2+ (required in form of MgATP); Clibanarius vittatus [Antunes 2017]
- Mg2+ (required in form of MgATP. At low Mg2+ concentrations, ATP is an allosteric modulator of the enzyme); Cardisoma guanhumi [Farias 2017]
- Mg2+ (stimulates activity); Xiphopenaeus kroyeri [Leone 2015]
- Mg2+ (stimulation); Macrobrachium amazonicum [Santos 2007]
- Mg2+ (stimulation, following a single saturation curve); Callinectes ornatus [Garcon 2007]
- Mg2+ (stimulation, following a single saturation curve. K0.5 value 0.36 mM); Clibanarius vittatus [Goncalves 2006]
- Mg2+ (the optimal concentration of MgCl2 is 3 mM in presence of 10 mM NaCl and 30 mM KCl); Bombyx mori [Homareda 2010]
- Na+; Oryctolagus cuniculus [de Lima Santos 2003]
- Na+ (Rb+ deocclusion is accelerated when Na+ binds to an allosteric, nonspecific site, leading to a 2fold increase in ATPase activity); Sus scrofa [Monti 2018]
- Na+ (activation mechanism in simultaneous presence of Na+ and K+); Homo sapiens [Peter 1972]
- Na+ (half-activated by 9.6 mM); Mus musculus [Dobretsov 1996]
- Na+ (stimulates activity); Xiphopenaeus kroyeri [Leone 2015]
- Na+ (stimulation); Macrobrachium amazonicum [Santos 2007]
- Na+ (stimulation, following a single saturation curve); Callinectes ornatus [Garcon 2007]
- Na+ (stimulation, following a single saturation curve. Km value 7.4 mM); Clibanarius vittatus [Goncalves 2006]
- Na+ (the Na,K pump is activated by the combined effect of Na+ on the cytoplasmic side and of K+ on the extracellular side of the membrane. Na+ cannot be replaced by any other monovalent cation. K+ can be replaced by the following monovalent cations in the order of decreasing activation: K+, Rb+, NH4+, Cs+, Li, Na+); Mammalia [Skou 1988]
- Na+ (the NaCl concentration giving the halfmaximal activity is 6.0 mM. The Na+:K+ ratios giving the maximal activity are 1:3 to 3:1); Bombyx mori [Homareda 2010]
- NH4+; Macrobrachium amazonicum [Belli 2009]
- NH4+ (K+ and NH4+ (1-20 mM each) synergistically stimulate enzyme activity (about 25%)); Macrobrachium rosenbergii [Franca 2013]
- NH4+ (K+ plus NH4+ synergistically stimulate the enzyme activity about 1.7fold); Clibanarius vittatus [Antunes 2017]
- NH4+ (NH4+ can substitute for K+ to activate the enzyme); Monopterus albus [Chen 2013]
- NH4+ (stimulates activity); Xiphopenaeus kroyeri [Leone 2015]
- NH4+ (the Na,K pump is activated by the combined effect of Na+ on the cytoplasmic side and of K+ on the extracellular side of the membrane. K+ can be replaced by the following monovalent cations in the order of decreasing activation: K+, Rb+, NH4+, Cs+, Li, Na+); Mammalia [Skou 1988]
- Pb2+ (a significant increase in enzyme activity is observed after exposure to Pb2+ in a concentration-dependent manner (about 2.5fold increase in activity at 0.1 mg/l, about 4.5fold increase in activity at 1 mg/l)); Brachionus koreanus [Kim 2016]
- Rb+ (the Na,K pump is activated by the combined effect of Na+ on the cytoplasmic side and of K+ on the extracellular side of the membrane. K+ can be replaced by the following monovalent cations in the order of decreasing activation: K+, Rb+, NH4+, Cs+, Li, Na+); Mammalia [Skou 1988]

Activators (+):
- The Na+-affinity is higher in oxidative muscle compared with glycolytic muscle and in purified membranes from oxidative muscle compared with glycolytic muscle; Rattus norvegicus [Kristensen 2010]
- half activated by a membrane potential of about -65 mV; Mus musculus [Dobretsov 1996]
- increase in extracellular pH potentiates Na+-K+ pump activity; Rattus norvegicus [Kim Moon 2005]
- the alpha-subunit is 2-fold more abundant in seawater-acclimated salt glands than in freshwater-acclimated glands. There is no increase in the specific activity of NKA in seawtaer-acclimated animals and the in vitro rate of oxygen consumption by salt gland slices from seawater-acclimated animals is not significantly different from that of Ffreshwater-acclimated animals; Crocodylus porosus [Cramp 2010]
- the distal tube and collecting duct cells show more intense Na+/K+-ATPase immunoreaction in freshwater eel than in seawater-acclimated eel; Anguilla japonica [Teranishi 2010]
- 1-chloro-2,4-dinitrobenzene (increase of the hydrolytic activity of the Na/K ATPase); Rattus norvegicus [Petrushanko 2006]
- 4-aminobutyric acid (hypothesis: stimulate Na+/K+ transport via specific receptor inputs); Lumbricus terrestris [Volkov 2006]
- 8-pCPT-CGMP (induces a concentration-dependent increase in pump current, activator of PKG); Oryctolagus cuniculus [William 2005]
- aldosterone (control of Na,K-ATPase activity and expression); Mammalia [Vinciguerra 2005]
- Baclofen (hypothesis: stimulate Na+/K+ transport via specific receptor inputs); Lumbricus terrestris [Volkov 2006]
- beta-catenin (expression of beta-catenin significantly enhances the ouabain-sensitive current of the endogeneous Na+/K+-ATPase. beta-Catenin does not significantly modify the retrieval of the Na+/K+ ATPase from the cell membrane. The stimulating effect of beta-catenin on both Na+/K+ ATPase and Na+-coupled glucose transporter SGLT1 activity is observed even in the presence of actinomycin D); Xenopus laevis [Sopjani 2010]
- dephostatin; Mus musculus [Wang Xue 2005]
- desipramine (inhibitor of adrenalin uptake and antidepressive action. Treatment differentially enhances the activity of Na+K+-ATPase alpha isoforms); Rattus norvegicus [Viola 2007]
- dexamethasone (postnatal treatment of lamb with 0.5 mg per kg results in 21.4% increase in Na+K+-ATPase activity and a 30.4% increase in catalytic subunit alpha1 expression in the cerebral cortex. Treatment is not associated with significant changes in subunit beta1 expression. In the kidney, dexamethasone treatment is not associated with significant changes in enzyme activity, or alpha-1- or beta-1-isoform expression); Ovis aries [Kim 2006]
- epinephrine (hypothesis: stimulate Na+/K+ transport via specific receptor inputs); Lumbricus terrestris [Volkov 2006]
- glyburide (presence of 5 mM ATP, slightly stimulating up to 1 mM, inhibitory above. Presence of 0.05 mM ATP, stimulating at least up to 3 mM); Sus scrofa [Liu 2007]
- Insulin (control of Na,K-ATPase activity and expression); Mammalia [Vinciguerra 2005]
- K+ (extracellular); Mus musculus [Wang Xue 2005]
- lauric acid (presence of 5 mM ATP, inhibitory above 0.25 mM. Presence of 0.05 mM ATP, stimulating up to 0.3 mM, inhibitory above); Sus scrofa [Liu 2007]
- Lyn kinase (Lyn kinase directly binds to the Na+,K+-ATPase alpha3 subunit for regulation of activity); Mus musculus [Wang Xue 2005]
- NH4+ (stimulation, following a single saturation curve. Synergistic effects of K+ and NH4+. At elevated concentrations of NH4+, enzyme is fully active and K+ cannot displace NH4+ from its exclusive binding sites); Callinectes ornatus [Garcon 2007]
- NH4+ (stimulation, following a single saturation curve. Synergistic effects of K+ and NH4+. Km value 4.5 mM); Clibanarius vittatus [Goncalves 2006]
- NH4+ (stimulation, synergistic effect of NH4+ and K+. Enzyme exhibits a single K+ binding site, NH4+ binding to a second, exlcusive site); Macrobrachium amazonicum [Santos 2007]
- norepinephrine (hypothesis: stimulate Na+/K+ transport via specific receptor inputs); Lumbricus terrestris [Volkov 2006]
- Ouabain (activates Na/K-ATPase signaling complex); Rattus norvegicus [Yuan 2005]
- Ouabain (pretreatment of HK-2 cells with ouabain increases the Na+K+ATPase activity and inhibits the inhibitory effect of the D1 receptor on enzyme levels and activity, overview); Homo sapiens [Zhang 2010]
- sodium (control of Na,K-ATPase activity and expression by intracellular Na+); Mammalia [Vinciguerra 2005]
- sodium nitroprusside (SNP, NO donor, not a simple concentration-dependent effect on pump current); Oryctolagus cuniculus [William 2005]
- Vasopressin (control of Na,K-ATPase activity and expression); Mammalia [Vinciguerra 2005]
- YC-1 (activator of soluble guanylyl cyclase, sGC); Oryctolagus cuniculus [William 2005]
- Yes kinase (regulator of the Na+,K+-ATPase activity); Mus musculus [Wang Xue 2005]

References:
[Post 1965] Post, R.L.; Sen, A.K.; Rosenthal, A.S. A phosphorylated intermediate in adenosine triphosphate-dependent sodium potassium transport across kidney membranes (1965), J. Biol. Chem., 240, 1437-1445.
[Shimura 1998] Shimura, M.; Tamai, M.; Akaike, N. Characterization of the electrogenic Na+-K+ pump in horizontal cells isolated from the carp retina (1998), Neuroscience, 86, 233-240.
[Brodsky 1990] Brodsky, J.L.; Guidotti, G. Hydrolytic properties of the (Na+,K+)-ATPase isoenzymes for beta-(2-furyl)acryloyl phosphate. A pseudosubstrate for the sodium pump (1990), Biochem. Biophys. Res. Commun., 172, 1055-1059.
[Emery 1995] Emery, A.M.; Ready, P.D.; Billingsley, P.F.; Djamgoz, M.B.A. A single isoform of the Na+/K+-ATPase alpha-subunit in diptera: evidence from characterization of the first extracellular domain (1995), Insect Mol. Biol., 4, 179-192.
[Vasarhelyi 1998] Vasarhelyi, B.;Ver, A.; Nobilis, A.; Szabo, T.; Tulassay, T. Functional and structural properties of Na+/K+-ATPase enzyme in neonatal erythrocytes (1998), Eur. J. Clin. Invest., 28, 543-545.
[Dobretsov 1996] Dobretsov, M.; Stimers, J.R. Characterization of the Na/K pump current in N20-1 oligodendrocytes (1996), Brain Res., 724, 103-111.
[Wilder 2000] Wilder, M.N.; Huong, D.T.T.; Atmomarsono, M.; Hien, T.T.T.; Phu, T.Q.; Yang, W.J. Characterization of Na/K-ATPase in Macrobrachium rosenbergii and the effect of changing salinity on enzymatic activity (2000), Comp. Biochem. Physiol. A, 125, 377-388.
[Zushi 1998] Zushi, I.; Shimura, M.; Tamai, M.; Kakazu, Y.; Akaike, N. Characterization of the electrogenic Na+-K+ pump in bipolar cells isolated from carp retina (1998), Neuropharmacology, 37, 1053-1061.
[Peluffo 2000] Peluffo, R.D.; Arguello, J.M.; Berlin, J.R. The role of Na,K-ATPase alpha subunit serine 775 and glutamate 779 in determining the extracellular K+ and membrane potential-dependent properties of the Na,K-pump (2000), J. Gen. Physiol., 116, 47-59.
[Ver 1995] Ver, A.; Csermely, P.; Banyasz, T.; Kovacs, T.; Somogyi, J. Alterations in the properties and isoform ratios of brain Na+/K+-ATPase in streptozotocin diabetic rats (1995), Biochim. Biophys. Acta, 1237, 143-150.
[Rettinger 1996] Rettinger, J. Characteristics of Na+/K+-ATPase mediated proton current in Na+ and K+-free extracellular solutions. Indications for kinetic similarities between H+/K+-ATPase and Na+/K+-ATPase (1996), Biochim. Biophys. Acta, 1282, 207-215.
[Crambert 2000] Crambert, G.; Hasler, U.; Beggah, A.T.; Yu, C.; Modyanov, N.N.; Horisberger, J.D.; Lelievre, L.; Geering, K. Transport and pharmacological properties of nine different human Na,K-ATPase isoenzymes (2000), J. Biol. Chem., 275, 1976-1986.
[Robinson 1979] Robinson, J.D.; Flashner, M.S. The (Na+ + K+)-activated ATPase. Enzymic and transport properties (1979), Biochim. Biophys. Acta, 549, 145-176.
[Schuurman 1981] Schuurman, F.; Stekhoven, F.; Bonting, S.L. Transport adenosine triphosphatases: properties and functions (1981), Physiol. Rev., 61, 1-76.
[Taniguchi 1972] Taniguchi, K.; Iida, S. Two apparently different oubain binding sites of (Na+-K+)-ATPase (1972), Biochim. Biophys. Acta, 288, 98-102.
[Schneider 1988] Schneider, J.W.; Mercer, R.W.; Benz, E.J.; Levenson, R. Molecular cloning of Na+,K+-ATPase alpha subunit gene using antibody probes (1988), Methods Enzymol., 156, 379-392.
[Jorgensen 1988] Jorgensen, P.L. Purification of Na+,K+-ATPase: enzyme sources, preparative problems, and preparation from mammalian kidney (1988), Methods Enzymol., 156, 29-43.
[Mayahara 1988] Mayahara, H.; Ogawa, K. Histochemical localization of Na+,K+-ATPase (1988), Methods Enzymol., 156, 417-430.
[Skou 1988] Skou, J.C. Overview: the Na,K-pump (1988), Methods Enzymol., 156, 1-25.
[Peter 1972] Peter, H.W.; Wolf, H.U. Kinetics of (Na+,K+)-ATPase of human erythrocyte membranes. I. Activation by Na+ and K+ (1972), Biochim. Biophys. Acta, 290, 300-309.
[Sweadner 1989] Sweadner, K.J. Isozymes of the Na+/K+-ATPase (1989), Biochim. Biophys. Acta, 988, 185-220.
[Deguchi 1977] Deguchi, N.; Jorgensen, P.L.; Maunsbach, A.B. Ultrastructure of the sodium pump. Comparison of thin sectioning, negative staining, and freeze-fracture of purified, membrane-bound (Na+,K+)-ATPase (1977), J. Cell Biol., 75, 619-634.
[Hara 1986] Hara, Y.; Yamada, J.; Nakao, M. Proton transport catalyzed by the sodium pump. Ouabain-sensitive ATPase activity and the phosphorylation of Na,K-ATPase in the absence of sodium ions (1986), J. Biochem., 99, 531-539.
[Akera 1971] Akera, T. Quantitative aspects of the interaction between ouabain and (Na+ + K+)-activated ATPase in vitro (1971), Biochim. Biophys. Acta, 249, 53-62.
[Fortes 1973] Fortes, P.A.G.; Ellory, J.C.; Lew, V.L. Suramin: a potent ATPase inhibitor acts on the inside surface of the sodium pump (1973), Biochim. Biophys. Acta, 318, 262-272.
[Cortas 1971] Cortas, N.; Walser, M. (Na+ -K+)-activated ATPase in isolated mucosal cells of toad bladder (1971), Biochim. Biophys. Acta, 249, 181-187.
[Su 2004] Su, P.; Scheiner-Bobis, G. Lys691 and Asp714 of the Na+/K+-ATPase a subunit are essential for phosphorylation, dephosphorylation, and enzyme turnover (2004), Biochemistry, 43, 4731-4740.
[Furriel 2001] Furriel, R.P.; McNamara, J.C.; Leone, F.A. Nitrophenylphosphate as a tool to characterize gill Na(+), K(+)-ATPase activity in hyperregulating Crustacea (2001), Comp. Biochem. Physiol. A, 130, 665-676.
[de Lima Santos 2003] de Lima Santos, H.; Ciancaglini, P. Kinetic characterization of Na,K-ATPase from rabbit outer renal medulla: properties of the (alpha beta)(2) dimer (2003), Comp. Biochem. Physiol. B, 135, 539-549.
[Streck 2002] Streck, E.L.; Zugno, A.I.; Tagliari, B.; Sarkis, J.J.; Wajner, M.; Wannmacher, C.M.; Wyse, A.T. On the mechanism of the inhibition of Na(+), K(+)-ATPase activity caused by homocysteine (2002), Int. J. Dev. Neurosci., 20, 77-81.
[Almansa 2001] Almansa, E.; Sanchez, J.J.; Cozzi, S.; Casariego, M.; Cejas, J.; Diaz, M. Segmental heterogeneity in the biochemical properties of the Na+-K+-ATPase along the intestine of the gilthead seabream (Sparus aurata L.) (2001), J. Comp. Physiol. B, 171, 557-567.
[Kim Moon 2005] Kim Moon, Y.; Liang Guo, H.; Kim Ji, A.; Park Seong, H.; Hah Jong, S.; Suh Suk, H. Contribution of Na+-K+ pump and KIR currents to extracellular pH-dependent changes of contractility in rat superior mesenteric artery (2005), Am. J. Physiol., 289, H792-800.
[Petrushanko 2006] Petrushanko, I.; Bogdanov, N.; Bulygina, E.; Grenacher, B.; Leinsoo, T.; Boldyrev, A.; Gassmann, M.; Bogdanova, A. Na-K-ATPase in rat cerebellar granule cells is redox sensitive (2006), Am. J. Physiol. Regul. Integr. Comp. Physiol., 290, R916-925.
[Peluffo 2004a] Peluffo, R.D. Effect of ADP on Na(+)-Na(+) exchange reaction kinetics of Na,K-ATPase (2004), Biophys. J., 87, 883-898.
[Volkov 2006] Volkov, E.M.; Sabirova, A.R.; Nurullin, L.F.; Grishin, S.N.; Zefirov, A.L. Effect of GABAergic and adrenergic agents on activity of Na+/K+ pump and Cl--cotransport in somatic muscle cells of earthworm Lumbricus Terrestris (2006), Bull. Exp. Biol. Med., 141, 633-635.
[Wang Xue 2005] Wang Xue, Q.; Yu Shan, P. Novel regulation of Na, K-ATPase by Src tyrosine kinases in cortical neurons (2005), J. Neurochem., 93, 1515-1523.
[Peluffo 2004b] Peluffo, R.D.; Hara, Y.; Berlin, J.R. Quaternary organic amines inhibit Na,K pump current in a voltage-dependent manner: direct evidence of an extracellular access channel in the Na,K-ATPase (2004), J. Gen. Physiol., 123, 249-263.
[William 2005] William, M.; Vien, J.; Hamilton, E.; Garcia, A.; Bundgaard, H.; Clarke Ronald, J.; Rasmussen Helge, H. The nitric oxide donor sodium nitroprusside stimulates the Na+-K+ pump in isolated rabbit cardiac myocytes (2005), J. Physiol., 565, 815-825.
[Yuan 2005] Yuan, Z.; Cai, T.; Tian, J.; Ivanov, A.V.; Giovannucci, D.R.; Xie, Z. Na/K-ATPase tethers phospholipase C and IP3 receptor into a calcium-regulatory complex (2005), Mol. Biol. Cell, 16, 4034-4045.
[Martin 2005] Martin, D.W. Structure-function relationships in the Na+,K+-pump (2005), Semin. Nephrol., 25, 282-291.
[Vinciguerra 2005] Vinciguerra, M.; Mordasini, D.; Vandewalle, A.; Feraille, E. Hormonal and nonhormonal mechanisms of regulation of the NA,K-pump in collecting duct principal cells (2005), Semin. Nephrol., 25, 312-321.
[Billimoria 2006] Billimoria, F.R.; Dave, B.N.; Katyare, S.S. Neonatal hypothyroidism alters the kinetic properties of Na+, K+-ATPase in synaptic plasma membranes from rat brain (2006), Brain Res. Bull., 70, 55-61.
[Goncalves 2006] Goncalves, R.R.; Masui, D.C.; McNamara, J.C.; Mantelatto, F.L.; Garcon, D.P.; Furriel, R.P.; Leone, F.A. A kinetic study of the gill (Na+, K+)-ATPase, and its role in ammonia excretion in the intertidal hermit crab, Clibanarius vittatus (2006), Comp. Biochem. Physiol. A, 145A, 346-356.
[Garcon 2007] Garcon, D.P.; Masui, D.C.; Mantelatto, F.L.; McNamara, J.C.; Furriel, R.P.; Leone, F.A. K+ and NH+4 modulate gill (Na+,K+)-ATPase activity in the blue crab, Callinectes ornatus: Fine tuning of ammonia excretion (2007), Comp. Biochem. Physiol. A, 147A, 145-155.
[Santos 2007] Santos, L.C.; Belli, N.M.; Augusto, A.; Masui, D.C.; Leone, F.A.; McNamara, J.C.; Furriel, R.P. Gill (Na+,K+)-ATPase in diadromous, freshwater palaemonid shrimps: Species-specific kinetic characteristics and alpha-subunit expression (2007), Comp. Biochem. Physiol. A, 148A, 178-188.
[Cortes 2006] Cortes, V.F.; Veiga-Lopes, F.E.; Barrabin, H.; Alves-Ferreira, M.; Fontes, C.F. The gamma subunit of Na+, K+-ATPase: role on ATPase activity and regulatory phosphorylation by PKA (2006), Int. J. Biochem. Cell Biol., 38, 1901-1913.
[Li 2006] Li, T.; Roer, R.; Vana, M.; Pate, S.; Check, J. Gill area, permeability and Na+,K+ -ATPase activity as a function of size and salinity in the blue crab, Callinectes sapidus (2006), J. Exp. Zool. A, 305, 233-245.
[Viola 2007] Viola, M.S.; Rodriguez de Lores Arnaiz, G. Brain Na+, K+-ATPase isoforms: different hypothalamus and mesencephalon response to acute desipramine treatment (2007), Life Sci., 81, 228-233.
[Liu 2007] Liu, L.; Gable, M.E.; Garlid, K.D.; Askari, A. Interactions of K+ATP channel blockers with Na+/K+-ATPase (2007), Mol. Cell. Biochem., 306, 231-237.
[Kim 2006] Kim, C.R.; Sadowska, G.B.; Petersson, K.H.; Merino, M.; Sysyn, G.D.; Padbury, J.F.; Stonestreet, B.S. Effects of postnatal steroids on Na+/K+-ATPase activity and alpha1- and beta1-subunit protein expression in the cerebral cortex and renal cortex of newborn lambs (2006), Reprod. Fertil. Dev., 18, 413-423.
[Chen 2009] Chen, R.J.; Chung, T.Y.; Li, F.Y.; Lin, N.H.; Tzen, J.T. Effect of sugar positions in ginsenosides and their inhibitory potency on Na+/K+-ATPase activity (2009), Acta Pharmacol. Sin., 30, 61-69.
[Benziane 2008] Benziane, B.; Chibalin, A.V. Frontiers: skeletal muscle sodium pump regulation: a translocation paradigm (2008), Am. J. Physiol. Endocrinol. Metab., 295, E553-E558.
[Juel 2009] Juel, C. Na+-K+-ATPase in rat skeletal muscle: muscle fiber-specific differences in exercise-induced changes in ion affinity and maximal activity (2009), Am. J. Physiol. Regul. Integr. Comp. Physiol., 296, R125-R132.
[Belli 2009] Belli, N.M.; Faleiros, R.O.; Firmino, K.C.; Masui, D.C.; Leone, F.A.; McNamara, J.C.; Furriel, R.P. Na,K-ATPase activity and epithelial interfaces in gills of the freshwater shrimp Macrobrachium amazonicum (Decapoda, Palaemonidae) (2009), Comp. Biochem. Physiol. A, 152, 431-439.
[Silva 2008] Silva, E.C.; Masui, D.C.; Furriel, R.P.; Mantelatto, F.L.; McNamara, J.C.; Barrabin, H.; Leone, F.A.; Scofano, H.M.; Fontes, C.F. Regulation by the exogenous polyamine spermidine of Na,K-ATPase activity from the gills of the euryhaline swimming crab Callinectes danae (Brachyura, Portunidae) (2008), Comp. Biochem. Physiol. B, 149, 622-629.
[Ghosh 2009] Ghosh, B.; Chakraborti, T.; Kar, P.; Dey, K.; Chakraborti, S. Solubilization, purification, and reconstitution of alpha 2 beta 1 isozyme of Na+/K+ -ATPase from caveolae of pulmonary smooth muscle plasma membrane: comparative studies with DHPC, C12E8, and Triton X-100 (2009), Mol. Cell. Biochem., 323, 169-184.
[Mehter 2009] Mehter, N.S.; Sadowska, G.B.; Malaeb, S.N.; Stonestreet, B.S. Na+, K+-ATPase activity and subunit isoform protein abundance: effects of antenatal glucocorticoids in the frontal cerebral cortex and renal cortex of ovine fetuses (2009), Reprod. Sci., 16, 294-307.
[Chen 2010] Chen, R.J.; Chung, T.Y.; Li, F.Y.; Yang, W.H.; Jinn, T.R.; Tzen, J.T. Steroid-like compounds in Chinese medicines promote blood circulation via inhibition of Na+/K+ -ATPase (2010), Acta Pharmacol. Sin., 31, 696-702.
[Benziane 2009] Benziane, B.; Bjoernholm, M.; Lantier, L.; Viollet, B.; Zierath, J.R.; Chibalin, A.V. AMP-activated protein kinase activator A-769662 is an inhibitor of the Na+-K+-ATPase (2009), Am. J. Physiol. Cell Physiol., 297, C1554-C1566.
[Ochiai 2009] Ochiai, H.; Takeda, K.; Soeda, S.; Tahara, Y.; Takenaka, H.; Abe, K.; Hayashi, Y.; Noguchi, S.; Inoue, M.; Schwarz, S.; Schwarz, W.; Kawamura, M. Epigallocatechin-3-gallate is an inhibitor of Na+, K+-ATPase by favoring the E1 conformation (2009), Biochem. Pharmacol., 78, 1069-1074.
[Takada 2009] Takada, Y.; Matsuo, K.; Ogura, H.; Bai, L.; Toki, A.; Wang, L.; Ando, M.; Kataoka, T. Odoroside A and ouabain inhibit Na+/K+-ATPase and prevent NF-kappaB-inducible protein expression by blocking Na+-dependent amino acid transport (2009), Biochem. Pharmacol., 78, 1157-1166.
[Maiti 2009] Maiti, A.K.; Paul, G.; Maity, B.; Mazumdar, D.; Saha, N.C. Chromium III exposure inhibits brain Na+K+ATPase activity of Clarias batrachus L. involving lipid peroxidation and deficient mitochondrial electron transport chain activity (2009), Bull. Environ. Contam. Toxicol., 83, 479-483.
[Gramigni 2009] Gramigni, E.; Tadini-Buoninsegni, F.; Bartolommei, G.; Santini, G.; Chelazzi, G.; Moncelli, M.R. Inhibitory effect of Pb2+ on the transport cycle of the Na+,K+-ATPase (2009), Chem. Res. Toxicol., 22, 1699-1704.
[Zhang 2010] Zhang, Y.R.; Yuan, Z.Y. Dopamine-mediated inhibition of renal Na+/K+-ATPase in HK-2 cells is reduced by ouabain (2010), Clin. Exp. Pharmacol. Physiol., 37, 613-618.
[Liu 2009] Liu, Y.; Yang, J.; Ren, H.; He, D.; Pascua, A.; Armando, M.I.; Yang, C.; Zhou, L.; Felder, R.A.; Jose, P.A.; Zeng, C. Inhibitory effect of ETB receptor on Na+-K+ ATPase activity by extracellular Ca(2+) entry and Ca(2+) release from the endoplasmic reticulum in renal proximal tubule cells (2009), Hypertens. Res., 32, 846-852.
[Potter 2009] Potter, T.; Hauck, C.; Pocas, E.S.; Diedrichs, H.; Adam, C.; Reuter, H.; Wittwer, T.; Wahlers, T.; da Silva, A.J.; Costa, P.R.; Noel, F.; Mueller-Ehmsen, J. Inhibition of the alpha1beta1 isoform of the Na, K-ATPase by 8-methoxycoumestrol without positive inotropic effect in human myocardium - novel aspects of cardiac glycoside pharmacology (2009), J. Cardiovasc. Pharmacol., 54, 10-15.
[Piacente 2009] Piacente, S.; Masullo, M.; De Neve, N.; Dewelle, J.; Hamed, A.; Kiss, R.; Mijatovic, T. Cardenolides from Pergularia tomentosa display cytotoxic activity resulting from their potent inhibition of Na+/K+-ATPase (2009), J. Nat. Prod., 72, 1087-1091.
[Bruening 2009] Bruening, C.A.; Prigol, M.; Barancelli, D.A.; Nogueira, C.W.; Zeni, G. Disubstituted diaryl diselenides inhibit delta-ALA-D and Na+, K+-ATPase activities in rat brain homogenates in vitro (2009), Mol. Cell. Biochem., 332, 17-24.
[Nguyen 2009] Nguyen, K.T.; Shin, J.W.; Rae, C.; Nanitsos, E.K.; Acosta, G.B.; Pow, D.V.; Buljan, V.; Bennett, M.R.; Else, P.L.; Balcar, V.J. Rottlerin inhibits (Na+, K+)-ATPase activity in brain tissue and alters D-aspartate dependent redistribution of glutamate transporter GLAST in cultured astrocytes (2009), Neurochem. Res., 34, 1767-1774.
[Botta 2010] Botta, P.; de Souza, F.M.; Sangrey, T.; De Schutter, E.; Valenzuela, C.F. Alcohol excites cerebellar Golgi cells by inhibiting the Na+/K+ ATPase (2010), Neuropsychopharmacology, 35, 1984-1996.
[Ogawa 2009] Ogawa, H.; Shinoda, T.; Cornelius, F.; Toyoshima, C. Crystal structure of the sodium-potassium pump (Na+,K+-ATPase) with bound potassium and ouabain (2009), Proc. Natl. Acad. Sci. USA, 106, 13742-13747.
[Sopjani 2010] Sopjani, M.; Alesutan, I.; Wilmes, J.; Dermaku-Sopjani, M.; Lam, R.S.; Koutsouki, E.; Jakupi, M.; Foeller, M.; Lang, F. Stimulation of Na+/K+ ATPase activity and Na+ coupled glucose transport by beta-catenin (2010), Biochem. Biophys. Res. Commun., 402, 467-470.
[Homareda 2010] Homareda, H. Properties of silkworm Na+/K+-ATPase (2010), J. Biochem., 148, 623-630.
[Cramp 2010] Cramp, R.L.; Hudson, N.J.; Franklin, C.E. Activity, abundance, distribution and expression of Na+/K+-ATPase in the salt glands of Crocodylus porosus following chronic saltwater acclimation (2010), J. Exp. Biol., 213, 1301-1308.
[Galarza-Munoz 2011] Galarza-Munoz, G.; Soto-Morales, S.I.; Holmgren, M.; Rosenthal, J.J. Physiological adaptation of an Antarctic Na+/K+-ATPase to the cold (2011), J. Exp. Biol., 214, 2164-2174.
[Teranishi 2010] Teranishi, K.; Kaneko, T. Spatial, cellular, and intracellular localization of Na+/K+-ATPase in the sterically disposed renal tubules of Japanese eel (2010), J. Histochem. Cytochem., 58, 707-719.
[Kristensen 2010] Kristensen, M.; Juel, C. Na+,K+-ATPase Na+ affinity in rat skeletal muscle fiber types (2010), J. Membr. Biol., 234, 35-45.
[Franca 2013] Franca, J.L.; Pinto, M.R.; Lucena, M.N.; Garcon, D.P.; Valenti, W.C.; McNamara, J.C.; Leone, F.A. Subcellular localization and kinetic characterization of a gill (Na+, K+)-ATPase from the giant freshwater prawn Macrobrachium rosenbergii (2013), J. Membr. Biol., 246, 529-543.
[Leone 2015] Leone, F.A.; Lucena, M.N.; Rezende, L.A.; Garcon, D.P.; Pinto, M.R.; Mantelatto, F.L.; McNamara, J.C. A kinetic characterization of (Na+, K+)-ATPase activity in the gills of the pelagic seabob shrimp Xiphopenaeus kroyeri (Decapoda, Penaeidae) (2015), J. Membr. Biol., 248, 257-272.
[Oliveira 2015] Oliveira, T.N.; Possidonio, A.C.; Soares, C.P.; Ayres, R.; Costa, M.L.; Quintas, L.E.; Mermelstein, C. The role of Na+/K+-ATPase during chick skeletal myogenesis (2015), PLoS ONE, 10, e0120940.
[Chen 2013] Chen, X.L.; Wee, N.L.; Hiong, K.C.; Ong, J.L.; Chng, Y.R.; Ching, B.; Wong, W.P.; Chew, S.F.; Ip, Y.K. Properties and expression of Na+/K+-ATPase alpha-subunit isoforms in the brain of the swamp eel, Monopterus albus, which has unusually high brain ammonia tolerance (2013), PLoS ONE, 8, e84298.
[Gregersen 2016] Gregersen, J.; Mattle, D.; Fedosova, N.; Nissen, P.; Reinhard, L. Isolation, crystallization and crystal structure determination of bovine kidney Na+,K+-ATPase (2016), Acta Crystallogr. Sect. F, 72, 282-287 .
[Fabri 2019] Fabri, L.M.; Lucena, M.N.; Garcon, D.P.; Moraes, C.M.; McNamara, J.C.; Leone, F.A. Kinetic characterization of the gill (Na+, K+)-ATPase in a hololimnetic population of the diadromous Amazon River shrimp Macrobrachium amazonicum (Decapoda, Palaemonidae) (2019), Comp. Biochem. Physiol. B, 227, 64-74 .
[Monti 2018] Monti, J.L.E.; Montes, M.R.; Rossi, R.C. Steady-state analysis of enzymes with non-Michaelis-Menten kinetics The transport mechanism of Na+/K+-ATPase (2018), J. Biol. Chem., 293, 1373-1385 .
[Antunes 2017] Antunes, C.D.; Lucena, M.N.; Garcon, D.P.; Leone, F.A.; McNamara, J.C. Low salinity-induced alterations in epithelial ultrastructure, Na+/K+-ATPase immunolocalization and enzyme kinetic characteristics in the gills of the thinstripe hermit crab, Clibanarius vittatus (Anomura, Diogenidae) (2017), J. Exp. Zool. A, 327, 380-397 .
[Farias 2017] Farias, D.L.; Lucena, M.N.; Garcon, D.P.; Mantelatto, F.L.; McNamara, J.C.; Leone, F.A. A kinetic characterization of the gill (Na+, K+)-ATPase from the semi-terrestrial mangrove crab Cardisoma guanhumi Latreille, 1825 (Decapoda, Brachyura) (2017), J. Membr. Biol., 250, 517-534 .
[Ramalho 2018] Ramalho, J.B.; Izaguirry, A.P.; Soares, M.B.; Spiazzi, C.C.; Pavin, N.F.; Affeldt, R.F.; Luedtke, D.S.; Pinton, S.; Santos, F.W.; Prigol, M. Selenofuranoside improves long-term memory deficits in rats after exposure to monosodium glutamate Involvement of Na+, K+-ATPase activity (2018), Physiol. Behav., 184, 27-33 .
[Kim 2016] Kim, H.; Lim, B.; Kim, B.; Lee, Y. Effects of heavy metals on transcription and enzyme activity of Na+/K+-ATPase in the monogonont rotifer, Brachionus koreanus (2016), Toxicol. Environ. Health Sci., 8, 128-134 .